beta-adrenergic-receptor kinase
EC 2.7.11.15
Class: Transferases > Transferring phosphorus-containing groups > Protein-serine/threonine kinases
Systematic name: ATP:[beta-adrenergic receptor] phosphotransferase
Also called: ATP:beta-adrenergic-receptor phosphotransferase; [beta-adrenergic-receptor] kinase; beta-adrenergic receptor-specific kinase; beta-AR kinase; beta-ARK; beta-ARK 1; beta-ARK 2; beta-receptor kinase; GRK2; GRK3; beta-adrenergic-receptor kinase (phosphorylating); beta2ARK; betaARK1; beta-adrenoceptor kinase; beta-adrenoceptor kinase 1; beta-adrenoceptor kinase 2; ADRBK1; BARK1; adrenergic receptor kinase; STK15

Reaction:
ATP + [beta-adrenergic receptor] = ADP + phospho-[beta-adrenergic receptor]

Reactions in KEGG:
ATP + beta-Adrenergic receptor <=> ADP + Phospho-beta-adrenergic receptor (R03274)

Substrates:
ATP; [beta-adrenergic receptor]

Products:
ADP; phospho-beta-adrenergic receptor

Comment:
Requires G-protein for activation and therefore belongs to the family of G-protein-dependent receptor kinases (GRKs). Acts on the agonist-occupied form of the receptor; also phosphorylates rhodopsin, but more slowly. Does not act on casein or histones. The enzyme is inhibited by Zn2+ and digitonin but is unaffected by cyclic-AMP (cf. EC 2.7.11.14, rhodopsin kinase and EC 2.7.11.16, G-protein-coupled receptor kinase).

Orthologs:
beta-adrenergic-receptor kinase (ADRBK, GRK, K00910): human GRK2, GRK3

History:
EC 2.7.11.15 created 1989 as EC 2.7.1.126, transferred 2005 to EC 2.7.11.15

References:
Benovic JL et al. Purification and characterization of the beta-adrenergic receptor kinase. J Biol Chem 262:9026-32 (1987) PMID:3036840
Kim CM et al. Expression and characterization of two beta-adrenergic receptor kinase isoforms using the baculovirus expression system. Receptor 3:39-55 (1993) PMID:8394172
Laugwitz KL et al. Characterization and inhibition of beta-adrenergic receptor kinase in intact myocytes. Cardiovasc Res 35:324-33 (1997) PMID:9349395
Ferguson SS et al. Role of phosphorylation in agonist-promoted beta 2-adrenergic receptor sequestration. Rescue of a sequestration-defective mutant receptor by beta ARK1. J Biol Chem 270:24782-9 (1995) PMID:7559596
Willets JM et al. Non-visual GRKs: are we seeing the whole picture? Trends Pharmacol Sci 24:626-33 (2003) PMID:14654303
